MNXR204862: reaction in the MetaNetX namespace

Reaction: hydrogencarbonate (MNXM1094693) [side 1] + (3R,5S)-fluvastatin (MNXM1368308) [side 2] = hydrogencarbonate (MNXM1094693) [side 2] + (3R,5S)-fluvastatin (MNXM1368308) [side 1]
Mass and charge balanced. Transport between compartments.

The same reaction in each source database:
- VMH FVStu: Bicarbonate [cytosol] + fluvastatin [extracellular] => Bicarbonate [extracellular] + fluvastatin [cytosol]
